N-stearoylethanolamine
Mus musculus, Comparative Toxicogenomics Database, MeSH C408368

Effects on cell and tissue processes:
- [3-(2-hydroxy-4-(1,1-dimethylheptyl)phenyl)-4-(3-hydroxypropyl)cyclohexanol affects ethanolamine metabolic process] which results in decreased abundance of N-stearoylethanolamine, in Hypothalamus (PMID 30542263)
- [Cannabidiol affects ethanolamine metabolic process] which results in increased abundance of N-stearoylethanolamine, in Eye (PMID 30550613)
- [[Cannabidiol affects lipid metabolic process] which affects ethanolamine metabolic process] which results in increased abundance of N-stearoylethanolamine, in Eye (PMID 30550613)
- [Cannabidiol affects lipid metabolic process] which results in increased abundance of N-stearoylethanolamine, in Eye (PMID 30550613)
- [CNR2 protein affects lipid metabolic process] which affects the abundance of N-stearoylethanolamine, in Eye (PMID 30232034)
- [Dronabinol affects lipid metabolic process] which results in decreased abundance of N-stearoylethanolamine, in Cerebellum (PMID 29408467)
- [Dronabinol affects lipid metabolic process] which results in decreased abundance of N-stearoylethanolamine, in Thalamus (PMID 29408467)
- [Dronabinol affects lipid metabolic process] which results in decreased abundance of N-stearoylethanolamine, in Cerebral Cortex (PMID 29408467)
- [Dronabinol affects lipid metabolic process] which results in decreased abundance of N-stearoylethanolamine, in Hypothalamus (PMID 29408467)
- [Dronabinol affects lipid metabolic process] which results in decreased abundance of N-stearoylethanolamine, in Mesencephalon (PMID 29408467)
- [Dronabinol affects lipid metabolic process] which results in decreased abundance of N-stearoylethanolamine, in Brain Stem (PMID 29408467)
- [Dronabinol affects lipid metabolic process] which results in increased abundance of N-stearoylethanolamine, in Corpus Striatum (PMID 29408467)
